The Tmem72 (Tmem72) Family (TC 8.A.230)

Transporter Classification Database family. Class 8: Accessory Factors Involved in Transport; subclass 8.A: Auxiliary transport proteins. 5 transport systems.

8.A.230.1.1  TMEM72 of 275 aas and 4 TMSs. It is involved in protein trafficking from the ER to the plasma membrane. See the family description for more details (Ding et al. 2023).
Example: TMEM72 of Homo sapiens
Substrates: protein
Protein: TMEM72 (A0PK05) - Transmembrane protein 72 - Homo sapiens (Human) - 3 TMS - Membrane / Multi-pass membrane protein

8.A.230.1.2  Tmem72 of 272 aas and 4 N-terminal TMSs.
Example: Tmem72 of Macrostomum lignano
Protein: PAA63668.1 - hypothetical protein BOX15_Mlig029807g1 - Macrostomum lignano - 4 TMS

8.A.230.1.3  Uncharacterized protein of 263 aas and 5 or 6 TMSs in a 1 or 2 + 2 + 2 TMS arrangement.
Example: UP of Dermacentor andersoni
Protein: XP_050051459.2 - uncharacterized protein LOC126547607 - Dermacentor andersoni - 5 TMS

8.A.230.1.4  Uncharacterized protein of 244 aas and 3 or 4 TMSs in a 1 + 1 or 2 + 1 TMS arrangement.
Example: UP of Dissostichus mawsoni (Antarctic toothfish)
Protein: KAF3842140.1 - hypothetical protein F7725_024091 - Dissostichus mawsoni - 3 TMS

8.A.230.1.5  Uncharacterized protein of 1061 aas and 4 N-terminal TMSs.
Example: UP of Scophthalmus maximus (turbot)
Protein: KAF0027435.1 - hypothetical protein F2P81_020176 - Scophthalmus maximus - 4 TMS